Text mining of the figure suggests these Homo sapiens genes: SLC33A1, ERN1, ATG9A, XBP1

Caption: Schematic summary and proposed model. ER stress activates IRE1/XBP1 signaling to regulate the influx of acetyl-CoA into the ER lumen through the membrane transporter AT-1. Acetyl-CoA levels in the lumen of the ER determine the acetylation status of Atg9A, which acts as the last output for the induction of autophagy/ERAD(II) during the UPR. Acetylated (with red dots) Atg9A prevents autophagy, whereas nonacetylated (without red dots) Atg9A activates autophagy.
Paper: SLC33A1/AT-1 Protein Regulates the Induction of Autophagy Downstream of IRE1/XBP1 Pathway. Mariana Pehar, et al. J Biol Chem. 2012 Aug 24;287(35):29921-29930. PMC3436137, FIGURE 6
Pathway figure: Schematic summary and proposed model
